# Adora1
Organism: Mus musculus
Protein name: Adenosine receptor A1

Receptors in cell-cell communication lists:
Gnai2 (Guanine nucleotide-binding protein G(i) subunit alpha-2): listed by Baccin 2020; most lists have ligand and receptor the other way round; membrane ligand; curators' verdict: incorrect